Organism: Aster yellows witches'-broom phytoplasma (strain AYWB)

Sub-pathway: D-glyceraldehyde 3-phosphate and glycerone phosphate from D-glucose
Step 2 of 4: Glucose-6-phosphate isomerase, gene pgi (AYWB_438), UniProt Q2NJ38, EC 5.3.1.9
  alpha-D-glucose 6-phosphate = beta-D-fructose 6-phosphate [RHEA:11816]
  Location: Cytoplasm
  Evidence for the pathway: by sequence model

Sub-pathway: D-glyceraldehyde 3-phosphate from glycerone phosphate
Step 1 of 1: Triosephosphate isomerase, gene tpiA (AYWB_549), UniProt Q2NIS7, EC 5.3.1.1
  D-glyceraldehyde 3-phosphate = dihydroxyacetone phosphate [RHEA:18585]
  Location: Cytoplasm
  Evidence for the pathway: by sequence model

Sub-pathway: pyruvate from D-glyceraldehyde 3-phosphate
Step 3 of 5: 2,3-bisphosphoglycerate-independent phosphoglycerate mutase, gene gpmI (AYWB_436), UniProt Q2NJ40, EC 5.4.2.12
  (2R)-2-phosphoglycerate = (2R)-3-phosphoglycerate [RHEA:15901]
  Cofactors: Mn(2+)
  Function: Catalyzes the interconversion of 2-phosphoglycerate and 3-phosphoglycerate.
  Evidence for the pathway: by sequence model
Step 4 of 5: Enolase, gene eno (AYWB_437), UniProt Q2NJ39, EC 4.2.1.11
  (2R)-2-phosphoglycerate = phosphoenolpyruvate + H2O [RHEA:10164]
  Cofactors: Mg(2+)
  Location: Cytoplasm. Secreted. Cell surface
  Function: Catalyzes the reversible conversion of 2-phosphoglycerate (2-PG) into phosphoenolpyruvate (PEP). It is essential for the degradation of carbohydrates via glycolysis.
  Evidence for the pathway: by sequence model

Pathway: glycolysis (carbohydrate degradation) in Aster yellows witches'-broom phytoplasma (strain AYWB).
